Pathway figure: Anti-Müllerian Hormone Signal Transduction involved in Müllerian Duct Regression
Paper: Anti-Müllerian Hormone Signal Transduction involved in Müllerian Duct Regression. Richard L. Cate. Front Endocrinol (Lausanne). 2022;13:905324. PMC9201060, F1
Possible Homo sapiens genes, matched automatically to the figure's text: AMH, TF, AMHR2, TH, SMAD4, SMAD5, SMAD1
Possible Mus musculus genes, matched automatically to the figure's text: Amh, Amhr2, Th, Smad4, Smad5, Smad1

Caption: The canonical AMH signaling pathway. AMH assembles a receptor signaling complex composed of type I and type II receptors. The kinase domain of AMHR2 is constitutively active and phosphorylates and activates the kinase domain of the type I receptor (ALK2 or 3), which phosphorylates Smad1, 5, and 8. The phosphorylated Smads form a heterotrimer with Smad4, which translocates to the nucleus, and binds to other transcription factors (TF). The Smad/TF complex binds to promoter or enhancer regions of target genes to regulate transcription.
